27alpha-Hydroxy-8-dehydrocholesterol (Homo sapiens): relations recorded in Recon X
These relations were computed from reaction records, so a cited paper may support only one of the underlying steps.

27alpha-Hydroxy-8-dehydrocholesterol is produced from 8-Dehydrocholesterol [PMID 11254748, 12581873].